nitrous-oxide:NAD+ oxidoreductase
KEGG reaction R02492

Equation:
2 Nitric oxide + NADH + H+ <=> Nitrous oxide + NAD+ + H2O

Compounds:
* H2O (C00001, H2O)
* NAD+ (C00003, C21H28N7O14P2)
* NADH (C00004, C21H29N7O14P2)
* H+ (C00080, H)
* Nitric oxide (C00533, NO)
* Nitrous oxide (C00887, N2O)

Substrate-product pairs:
* NAD+ / NADH (RC00001)
* Nitric oxide / Nitrous oxide (RC02794)

Pathways:
* Nitrogen metabolism (map00910)
* Metabolic pathways (map01100)
* Microbial metabolism in diverse environments (map01120)

Enzymes:
* nitric oxide reductase [NAD(P)+, nitrous oxide-forming] (EC 1.7.1.14)

Orthologs:
* fungal nitric oxide reductase (CYP55, K15877)

Comment:
* NADPH (see R09446)
* P450nor

Cross-references:
* RHEA: 29610
